Organism: Xanthomonas euvesicatoria pv. vesicatoria (strain 85-10) (Xanthomonas campestris pv. vesicatoria)

Member: Elongation factor P, gene efp (XCV2577), UniProt Q3BSF5
  Location: Cytoplasm
  Function: Involved in peptide bond synthesis. Alleviates ribosome stalling that occurs when 3 or more consecutive Pro residues or the sequence PPG is present in a protein, possibly by augmenting the peptidyl transferase activity of the ribosome. Modification of Lys-34 is required for alleviation.
  Evidence for the pathway: by sequence model
Member: Elongation factor protein EfpL, gene efpL (XCV1895), UniProt Q3BUD7
  Location: Cytoplasm
  Function: Involved in peptide bond synthesis. Alleviates ribosome stalling at di-proline-containing sequences; in rare cases stalled nascent peptides lacking di-Pro can also be rescued.
  Evidence for the pathway: by sequence model

Pathway: polypeptide chain elongation (protein biosynthesis) in Xanthomonas euvesicatoria pv. vesicatoria (strain 85-10) (Xanthomonas campestris pv. vesicatoria).
